linoleate biosynthesis III (cyanobacteria)

Organisms with evidence: Synechocystis sp. PCC 6803
Source: MetaCyc

Identifier: PWY-7593
Pathway class: Linoleate Biosynthesis
Expected taxonomic range: Cyanobacteriota

Reactions in order:
1. a 1-oleoyl 2-acyl-sn-glycerol 3-phosphate + 2 reduced ferredoxin [iron-sulfur] cluster + oxygen + 2 H+ => a 1-linoleoyl 2-acyl-sn-glycerol 3-phosphate + 2 oxidized ferredoxin [iron-sulfur] cluster + 2 H2O (EC 1.14.19.45; RXN-16068)
   enzyme: sn-1 oleoyl-lipid 12-desaturase [Synechocystis sp. PCC 6803], encoded by desA (slr1350)

Genes (1): desA
